Drug: Spirapril hydrochloride (USAN)
KEGG drug D03765
Also called: Renormax (TN)

Properties:
Formula: C22H30N2O5S2. HCl
Exact mass: 502.1363
Mol weight: 503.08

Efficacy:
Antihypertensive, Angiotensin-converting enzyme inhibitor

Targets:
ACE (CD143)

Pathways of the targets:
Renin-angiotensin system (hsa04614)

Interactions:
Drug interaction

Class:
Cardiovascular agent
DG01925  Renin-angiotensin system inhibitor
DG01501  Angiotensin-converting enzyme inhibitor
DG03231  Antihypertensive
DG01501  Angiotensin-converting enzyme inhibitor

Classification:
Anatomical Therapeutic Chemical (ATC) classification > C CARDIOVASCULAR SYSTEM > C09 AGENTS ACTING ON THE RENIN-ANGIOTENSIN SYSTEM > C09A ACE INHIBITORS, PLAIN > C09AA ACE inhibitors, plain > C09AA11 Spirapril
Drug groups > Cardiovascular agent > DG01925  Renin-angiotensin system inhibitor > DG01501  Angiotensin-converting enzyme inhibitor > DG00342  Spirapril
Drug groups > Cardiovascular agent > DG03231  Antihypertensive > DG01501  Angiotensin-converting enzyme inhibitor > DG00342  Spirapril
Target-based classification of drugs > Peptidases and inhibitors > Metallo peptidases > Family M2 > ACE (CD143)

Comment:
ATC code: C09AA11
Chemical structure group: DG00342

Cross-references:
CAS: 94841-17-5
PubChem: 17397854
LigandBox: D03765
NIKKAJI: J1.597.516D
